Mechanisms of ROS-induced ASK1 activation
Oxidative Stress-Induced Diseases via the ASK1 Signaling Pathway. Mayumi Soga, et al. Int J Cell Biol. 2012;2012:439587. PMC3359665, F1

Mechanisms of ROS-induced ASK1 activation. Thioredoxin (Trx), a negative regulator of ASK1, is dissociated from the N-terminal region of ASK1 in response to ROS. Subsequently, TRAF2 and TRAF6 are recruited, thereby fully activating ASK1. The ROS-induced activation of ASK1 results in its ubiquitination and proteasome-dependent degradation. USP9X negatively regulates ASK1 degradation by deubiquitination, leading to the sustained activation of ASK1. CCC: C-terminal coiled-coil domain; NCC: N-terminal coiled-coil domain.

Candidate Homo sapiens genes, from OCR of the figure and alias matching: USP9X, TRAF4, TRAF2, TRAF6, TRAF7, TRAF1, TRAF5, TXN, TRAF3
